A biochemical reaction

## Equation
ATP + alpha-D-Man-(1->2)-alpha-D-Man-(1->2)-[alpha-D-Man-(1->3)-alpha-D-Man-(1->3)-alpha-D-Man-(1->2)-alpha-D-Man-(1->2)]n-alpha-D-Man-(1->3)-alpha-D-Man-(1->3)-alpha-D-Man-(1->3)-alpha-D-GlcNAc-diphospho-ditrans,octacis-undecaprenol <=> ADP + 3-O-Phospho-alpha-D-Man-(1->2)-alpha-D-Man-(1->2)-[alpha-D-Man-(1->3)-alpha-D-Man-(1->3)-alpha-D-Man-(1->2)-alpha-D-Man-(1->2)]n-alpha-D-Man-(1->3)-alpha-D-Man-(1->3)-alpha-D-Man-(1->3)-alpha-D-GlcNAc-diphospho-ditrans,octacis-undecaprenol

## Compounds
- ATP (C00002, C10H16N5O13P3)
- ADP (C00008, C10H15N5O10P2)
- alpha-D-Man-(1->2)-alpha-D-Man-(1->2)-[alpha-D-Man-(1->3)-alpha-D-Man-(1->3)-alpha-D-Man-(1->2)-alpha-D-Man-(1->2)]n-alpha-D-Man-(1->3)-alpha-D-Man-(1->3)-alpha-D-Man-(1->3)-alpha-D-GlcNAc-diphospho-ditrans,octacis-undecaprenol (C20761, C93H155NO37P2(C24H40O20)n)
- 3-O-Phospho-alpha-D-Man-(1->2)-alpha-D-Man-(1->2)-[alpha-D-Man-(1->3)-alpha-D-Man-(1->3)-alpha-D-Man-(1->2)-alpha-D-Man-(1->2)]n-alpha-D-Man-(1->3)-alpha-D-Man-(1->3)-alpha-D-Man-(1->3)-alpha-D-GlcNAc-diphospho-ditrans,octacis-undecaprenol (C20762, C93H156NO40P3(C24H40O20)n)

## Substrate-product pairs
- ATP / ADP (RC00002)
- alpha-D-Man-(1->2)-alpha-D-Man-(1->2)-[alpha-D-Man-(1->3)-alpha-D-Man-(1->3)-alpha-D-Man-(1->2)-alpha-D-Man-(1->2)]n-alpha-D-Man-(1->3)-alpha-D-Man-(1->3)-alpha-D-Man-(1->3)-alpha-D-GlcNAc-diphospho-ditrans,octacis-undecaprenol / 3-O-Phospho-alpha-D-Man-(1->2)-alpha-D-Man-(1->2)-[alpha-D-Man-(1->3)-alpha-D-Man-(1->3)-alpha-D-Man-(1->2)-alpha-D-Man-(1->2)]n-alpha-D-Man-(1->3)-alpha-D-Man-(1->3)-alpha-D-Man-(1->3)-alpha-D-GlcNAc-diphospho-ditrans,octacis-undecaprenol (RC00078)

This reaction is ATP:alpha-D-Man-(1->2)-alpha-D-Man-(1->2)-alpha-D-Man-(1->3)-alpha-D-Man-(1->3)-[alpha-D-Man-(1->2)-alpha-D-Man-(1->2)-alpha-D-Man-(1->3)-alpha-D-Man-(1->3)]n-alpha-D-Man-(1->3)-alpha-D-Man-(1->3)-alpha-D-GlcNAc-diphospho-ditrans,octacis-undecaprenol 3-phosphotransferase.
KEGG reaction R10657

## Enzymes
- polymannosyl GlcNAc-diphospho-ditrans,octacis-undecaprenol kinase (EC 2.7.1.181)

## Orthologs
- O-antigen chain-terminating bifunctional methyltransferase/kinase (wbdD, K18827)

## Cross-references
- RHEA: 40374
